methyl cellosolve
Chlorocebus aethiops, Comparative Toxicogenomics Database, MeSH C005219

Effects on cell and tissue processes:
- methyl cellosolve affects ATP metabolic process, in COS Cells (PMID 32949729)
- [methyl cellosolve affects ATP metabolic process] which results in decreased abundance of Adenosine Triphosphate, in COS Cells (PMID 32949729)
- methyl cellosolve results in increased negative regulation of cell population proliferation, in COS Cells (PMID 32949729)
